A compound

[Properties]
  Formula: C19H18O3
  Exact mass: 294.1256
  Mol weight: 294.3444

The compound described above: (2-Butylbenzofuran-3-yl)(4-hydroxyphenyl)ketone
KEGG compound C15049
Also called: 2-Butyl-3-(4-hydroxybenzoyl)benzofuran

[Cross-references]
  CAS: 52490-15-0
  PubChem: 17396046
  ChEBI: 79569
  NIKKAJI: J295.676D
